Infantile cortical hyperostosis
KEGG disease H00613
Also called: Caffey disease
Category: Musculoskeletal disease

Infantile cortical hyperostosis (ICH) is a self-limiting inflammatory disease characterized by swelling of soft tissues and periosteal hyperostosis mainly affecting long bones, mandible, clavicles, and ribs. It usually affects infants less than 6 months of age and spontaneously heals in the first year of life. However severe prenatal form of ICH is lethal in which extensive hyperostosis affects nearly all long bones and the fetus presents with polyhydramnios.

[Genes]
* COL1A1 (collagen type I alpha 1 chain)

[Pathways]
* Cytoskeleton in muscle cells (hsa04820)

[Networks]
* Cytoskeleton in muscle cells (nt06539)

[Classification]
* Human diseases in ICD-11 classification > 20 Developmental anomalies > Multiple developmental anomalies or syndromes > LD24  Syndromes with skeletal anomalies as a major feature
* Pathway-based classification of diseases > Cellular process > nt06539  Cytoskeleton in muscle cells

[Cross-references]
* ICD-11: LD24.1Y
* MeSH: D006958
* OMIM: 114000

[References]
* Kamoun-Goldrat A and le Merrer M. Infantile cortical hyperostosis (Caffey disease): a review. J Oral Maxillofac Surg 66:2145-50 (2008) PMID:18848116 [description, gene]
* Kamoun-Goldrat A et al. Prenatal cortical hyperostosis with COL1A1 gene mutation. Am J Med Genet A 146A:1820-4 (2008) PMID:18553566 [description, gene]
* Cerruti-Mainardi P et al. Infantile cortical hyperostosis and COL1A1 mutation in four generations. Eur J Pediatr 170:1385-90 (2011) PMID:21567126 [description, gene]
